Candidate Homo sapiens genes, from OCR of the figure and alias matching: GRK5, RGS4, RHOA, RHO

Caption: Scheme depicting the inhibition of smooth muscle contraction via CB1 receptors. CB1 receptor phosphorylation by GRK5 leads to recruitment of β-arrestin1/2 and activation of ERK1/2 and Src kinase. ERK1/2 phosphorylates RGS4 at Ser103/108 and increases its association with and activation of Gαq-GTPase, resulting in inhibition of the Gαq/PLC-β/IP3/Ca2+/MLCK pathway that mediates initial contraction. Activation of Src kinase stimulates 1) M-RIP:MYPT1 association enhancing the ability of MYPT1 to activate MLC phosphatase, and 2) M-RIP:RhoA association, causing inhibition of Rho kinase and decreasing its ability to phosphorylate and inhibit MYPT1. Thus Src kinase acting via M-RIP enhanced MLCP activity, leading to inhibition of the Gα13/RhoA/Rho kinase/MYPT1/MLCP pathway that mediates sustained contraction.
Paper: Inhibitory signaling by CB1 receptors in smooth muscle mediated by GRK5/β-arrestin activation of ERK1/2 and Src kinase. Sunila Mahavadi, et al. Am J Physiol Gastrointest Liver Physiol. 2014 Mar 15;306(6):G535-G545. PMC3949025, F11
Pathway figure: Scheme depicting the inhibition of smooth muscle contraction via CB1 receptors
